# Transferred to 7.1.2.1
EC 3.6.3.6
Class: Hydrolases > Acting on acid anhydrides > Acting on acid anhydrides to catalyse transmembrane movement of substances

[Comment]
* Transferred entry: H+-exporting ATPase. Now EC 7.1.2.1, P-type H+-exporting transporter

[History]
* EC 3.6.3.6 created 1984 as EC 3.6.1.35, transferred 2000 to EC 3.6.3.6, deleted 2018
